Pathway figure: MTOR signaling pathways
Paper: Dysregulated mTORC1-Dependent Translational Control: From Brain Disorders to Psychoactive Drugs. Emanuela Santini, et al. Front Behav Neurosci. 2011;5:76. PMC3210466, F1
Candidate Homo sapiens genes, from OCR of the figure and alias matching: PTEN, DISC1, EIF4E, TSC2, TSC1, RHEB, MTOR, RICTOR

Caption: Schematic of mTOR signaling pathways. Activation of neuronal receptors and channels (mGluRs, NMDARs, TrkB, D1Rs, and D2Rs) leads to activation of mTOR complex 1 (mTORC1) and mTOR complex 2 (mTORC2). mTORC1 activation increases some neuronal processes (protein synthesis) while inhibiting others (autophagy). mTORC1 regulates the activity of downstream effectors involved in translation (S6K1, 4E-BP2), some of which are also directly phosphorylated via convergent activation of the MAPK signaling pathway (S6K1, MnK, S6). mTORC1-dependent phosphorylation of 4E-BP2 results in the association of eIF4E with eIF4G and the formation of the active eIF4F (eIF4E–eIF4A–eIF4G) complex. eIF4F recruits eIF4B and MnK and promotes the binding of mRNAs to the 43S pre-initiation complex to form the 48S initiation complex. The eIF4F complex and the poly(A) tail act synergistically together with MnK-dependent phosphorylation of eIF4E to stimulate cap-dependent translation initiation. The signaling pathways that activate mTORC2 and its downstream effectors, as well as its physiological functions are currently unknown. Black solid arrows indicate direct phosphorylation/activation, pink double arrows represent molecular association/dissociation and blue lines indicate inhibition.
